Pseudomurein biosynthesis in Methanothermobacter thermautotrophicus str. Delta H
Subsystem of Casini2022 - genome scale metabolic model (iMTD22IC) of Methanothermobacter thermautotrophicus Delta H (BioModels MODEL2211290001), a genome-scale metabolic model of Methanothermobacter thermautotrophicus str. Delta H. It holds 5 reactions and 15 genes.

- N-acetylaltrosaminuronic acid <-> N-Acetyltalosaminuronic acid in the cytosol. N-Acetyltalosaminuronic acid from N-acetylaltrosaminuronic (N-ACETYL-D-acetylgalactosamine) synthesis, epimerase??, encoded by ISG35_01730 or ISG35_01755.
- UDP-N-acetyl-D-glucosamine, UDP-GlcNAc + N-Acetyltalosaminuronic acid <-> bonded UDP-N-acetyl-D-glucosamine and N-Acetyltalosaminuronic acid (via B1-3 bond) + water in the cytosol. binding of the UDP-N-acetyl-D-glucosamine and N-Acetyltalosaminuronic acid (via B1-3 bond), encoded by ISG35_07890.
- 2 bonded UDP-N-acetyl-D-glucosamine and N-Acetyltalosaminuronic acid (via B1-3 bond) + 4 L-Glutamate + 2 L-Lysine, 2,6-Diaminohexanoic acid + 2 L-Alanine + 8 ATP -> 8 ADP + 2 UDP, Uridine 5'-diphosphate + 8 Phosphate + 8 Intracellular proton, H+_c + pseudomurein with glucosamine only in the cytosol. Pseudomurein biosynthesis (sum) glucosamine only, encoded by ISG35_02455 and ISG35_02460 and ISG35_04105 and ISG35_02710 and ISG35_03425 and ISG35_07020 and ISG35_06640 and ISG35_07880 and ISG35_01650 and ISG35_01900 and ISG35_03965 and ISG35_04040.
- UDP-N-acetyl-D-galactosamine + N-Acetyltalosaminuronic acid <-> bonded UDP-N-acetyl-D-galactosamine and N-Acetyltalosaminuronic acid (via B1-3 bond) + water in the cytosol. binding of the UDP-N-acetyl-D-galactosamine and N-Acetyltalosaminuronic acid (via B1-3 bond), no gene assigned.
- 2 bonded UDP-N-acetyl-D-galactosamine and N-Acetyltalosaminuronic acid (via B1-3 bond) + 4 L-Glutamate + 2 L-Lysine, 2,6-Diaminohexanoic acid + 2 L-Alanine + 8 ATP -> 8 ADP + 2 UDP, Uridine 5'-diphosphate + 8 Phosphate + 8 Intracellular proton, H+_c + pseudomurein with galactosamine only in the cytosol. Pseudomurein biosynthesis (sum) galactosamine only, no gene assigned.

Genes: ISG35_01730, ISG35_01755, ISG35_07890, ISG35_02455, ISG35_02460, ISG35_04105, ISG35_02710, ISG35_03425, ISG35_07020, ISG35_06640, ISG35_07880, ISG35_01650, ISG35_01900, ISG35_03965, ISG35_04040